One subsystem of Casini2022 - genome scale metabolic model (iMTD22IC) of Methanothermobacter thermautotrophicus Delta H (BioModels MODEL2211290001), a genome-scale metabolic model of Methanothermobacter thermautotrophicus str. Delta H: 6 reactions and 9 genes.

1. ilvH: acetolactate synthase, EC 2.2.1.6
   2 Pyruvate + Intracellular proton, H+_c ⇌ (S)-2-Acetolactate + carbon dioxide  (cytosol)
   Genes: ISG35_06885 and (ISG35_06890 or ISG35_07680)

2. ilvC: Ketol-acid reductoisomerase, EC 1.1.1.86
   (S)-2-Acetolactate ⇌ 3-Hydroxy-3-methyl-2-oxobutanoic acid, 2-Oxo-3-hydroxyisovalerate  (cytosol)
   Genes: ISG35_06880

3. ilvC: Ketol-acid reductoisomerase, EC 1.1.1.86
   3-Hydroxy-3-methyl-2-oxobutanoic acid, 2-Oxo-3-hydroxyisovalerate + NADPH + Intracellular proton, H+_c ⇌ NADP+, coenzyme II + (R)-2,3-Dihydroxy-3-methylbutanoate  (cytosol)
   Genes: ISG35_06880

4. ilvD: Dihydroxy-acid dehydratase, EC 4.2.1.9
   (R)-2,3-Dihydroxy-3-methylbutanoate → 3-Methyl-2-oxobutanoic acid, 3-methyl-2-oxobutanoate + water  (cytosol)
   Genes: ISG35_06915

5. ilvE: branched-chain-amino-acid aminotransferase,  Valine transaminase, EC 2.6.1.42
   3-Methyl-2-oxobutanoic acid, 3-methyl-2-oxobutanoate + L-Glutamate ⇌ 2-Oxoglutarate + L-Valine  (cytosol)
   Genes: ISG35_06820

6. VorCBA: Ketoisovalerate oxidoreductase, EC 1.2.7.7
   3-Methyl-2-oxobutanoic acid, 3-methyl-2-oxobutanoate + Coenzyme A, CoA-SH + oxidized ferredoxin ⇌ carbon dioxide + Intracellular proton, H+_c + Isobutyryl-CoA, 2-methylpropanoyl-CoA + reduced ferredoxin  (cytosol)
   Genes: ISG35_03275 and ISG35_03280 and ISG35_03285

Subsystem: Amino Acids (Valine)